Transport systems of one family in the Transporter Classification Database ().

Putative phage spanin-10 of 129 aas and 1 N-terminal TMS.
Example: PPS of Ralstonia phage RSB3
Protein: U3TK66 - Phage spanin Rz - Ralstonia phage RSB3 - 1 TMS

This is The Putative Phage Spanin 10 (Spanin10) Family (TC 1.M.10).